3-Methylglutaconic Aciduria Type I (SMP0000139, PW000066)

Organism: Homo sapiens
Category: Metabolite Pathway / Disease

Description
3-Methylglutaconic aciduria type 1 (3-Methylglutaconicaciduria; Aciduria, 3-methylglutaconic type I) is an autosomal recessive disease caused by a mutation in the AUH gene which codes for methylglutaconyl-CoA hydratase. A deficiency in this enzyme results in accumulation of 3-hydroxyisovaleric acid, 3-methylglutaconic acid, and methylglutaric acid in urine. Symptoms include hypoglycemia, low birth weight, coma, seizures, and mental retardation. Treatment includes a low protein diet.

Reactions and transport
1. Oxoglutaric acid + L-Leucine => Ketoleucine + L-Glutamic acid; enzyme: Branched-chain-amino-acid aminotransferase, cytosolic (BCAT1); EC 2.6.1.42; in Cytosol
2. 3-Hydroxyisovaleryl-CoA => Water + 3-Methylcrotonyl-CoA; enzyme: Enoyl-CoA hydratase, mitochondrial (ECHS1); EC 4.2.1.17; in Mitochondrion
3. Oxoglutaric acid + L-Valine => α-Ketoisovaleric acid + L-Glutamic acid; enzyme: Branched-chain-amino-acid aminotransferase, cytosolic (BCAT1); EC 2.6.1.42; in Cytosol
4. Oxoglutaric acid + L-Isoleucine => 3-Methyl-2-oxovaleric acid + L-Glutamic acid; enzyme: Branched-chain-amino-acid aminotransferase, cytosolic (BCAT1); EC 2.6.1.42; in Cytosol
5. Oxoglutaric acid + (S)-beta-Aminoisobutyric acid <=> L-Glutamic acid + (S)-Methylmalonic acid semialdehyde; enzyme: 4-aminobutyrate aminotransferase, mitochondrial (ABAT); in Mitochondrion
6. NAD + Water + (S)-Methylmalonic acid semialdehyde + Coenzyme A => Propionyl-CoA + Hydrogen carbonate + NADH; enzyme: Methylmalonate-semialdehyde dehydrogenase [acylating], mitochondrial (ALDH6A1); in Mitochondrion
7. Adenosine triphosphate + 3-Methylcrotonyl-CoA + Hydrogen carbonate => 3-Methylglutaconyl-CoA + Adenosine diphosphate; enzyme: Methylcrotonoyl-CoA carboxylase beta chain, mitochondrial (MCCC2), Methylcrotonoyl-CoA carboxylase subunit alpha, mitochondrial (MCCC1); EC 6.4.1.4; in Cytosol
8. Water + 3-Methylglutaconyl-CoA => 3-Hydroxy-3-methylglutaryl-CoA; enzyme: Methylglutaconyl-CoA hydratase, mitochondrial (AUH); EC 4.2.1.18; in Mitochondrion
9. 3-Hydroxy-3-methylglutaryl-CoA => Acetyl-CoA; enzyme: Hydroxymethylglutaryl-CoA lyase, mitochondrial (HMGCL); EC 4.1.3.4; in Mitochondrion
10. 2 Acetyl-CoA => Acetoacetyl-CoA + Coenzyme A; enzyme: Acetyl-CoA acetyltransferase, mitochondrial (ACAT1); EC 2.3.1.9; in Mitochondrion
11. Acetoacetyl-CoA + Water + Acetyl-CoA => Coenzyme A + 3-Hydroxy-3-methylglutaryl-CoA; enzyme: Hydroxymethylglutaryl-CoA synthase, mitochondrial (HMGCS2); EC 2.3.3.10; in Mitochondrion
12. 3-Hydroxy-3-methylglutaryl-CoA => Acetoacetic acid; enzyme: Hydroxymethylglutaryl-CoA lyase, mitochondrial (HMGCL); EC 4.1.3.4; in Mitochondrial Matrix
13. Adenosine triphosphate + Propionyl-CoA + Hydrogen carbonate => S-Methylmalonyl-CoA + Adenosine diphosphate + Phosphate; enzyme: Propionyl-CoA carboxylase beta chain, mitochondrial (PCCB), Propionyl-CoA carboxylase alpha chain, mitochondrial (PCCA); EC 6.4.1.3; in Mitochondrion
14. S-Methylmalonyl-CoA => R-Methylmalonyl-CoA; in Mitochondrion
15. R-Methylmalonyl-CoA => Succinyl-CoA; in Mitochondrion
16. Succinyl-CoA + Acetoacetic acid => Acetoacetyl-CoA + Succinic acid; enzyme: Succinyl-CoA:3-ketoacid coenzyme A transferase 1, mitochondrial (OXCT1); EC 2.8.3.5; in Mitochondrion
17. Water + (S)-Methylmalonic acid semialdehyde + Oxygen => Methylmalonic acid + Hydrogen peroxide; enzyme: Aldehyde oxidase (AOX1); in Mitochondrion
18. Methylmalonic acid => R-Methylmalonyl-CoA; in Mitochondrion
19. NAD + Water + (S)-Methylmalonic acid semialdehyde => Methylmalonic acid + NADH; enzyme: Aldehyde dehydrogenase, mitochondrial (ALDH2); EC 1.2.1.3; in Mitochondrion
20. 3-Methyl-2-oxovaleric acid + Thiamine pyrophosphate => Carbon dioxide + 2-Methyl-1-hydroxypropyl-ThPP; enzyme: 2-oxoisovalerate dehydrogenase (BCKDHB, BCKDHA); EC 1.2.4.4; in Mitochondrion
21. 2-Methyl-1-hydroxypropyl-ThPP => S-(2-Methylpropionyl)-dihydrolipoamide-E; in Mitochondrial Matrix
22. Coenzyme A + S-(2-Methylpropionyl)-dihydrolipoamide-E => Isobutyryl-CoA + Dihydrolipoamide; enzyme: Lipoamide acyltransferase component of branched-chain alpha-keto acid dehydrogenase complex, mitochondrial (DBT); EC 2.3.1.168; in Mitochondrion
23. Isobutyryl-CoA + electron-transfer flavoprotein => Reduced electron-transfer flavoprotein + Methacrylyl-CoA; enzyme: Short/branched chain specific acyl-CoA dehydrogenase, mitochondrial (ACADSB), Short-chain specific acyl-CoA dehydrogenase, mitochondrial (ACADS), Isobutyryl-CoA dehydrogenase, mitochondrial (ACAD8); EC 1.3.8.1; in Mitochondrion
24. Water + Methacrylyl-CoA => (S)-3-Hydroxyisobutyryl-CoA; enzyme: Enoyl-CoA hydratase, mitochondrial (ECHS1); EC 4.2.1.17; in Mitochondrion
25. Water + (S)-3-Hydroxyisobutyryl-CoA => Coenzyme A + (S)-3-Hydroxyisobutyric acid; enzyme: 3-hydroxyisobutyryl-CoA hydrolase, mitochondrial (HIBCH); EC 3.1.2.4; in Mitochondrion
26. NAD + (S)-3-Hydroxyisobutyric acid => (S)-Methylmalonic acid semialdehyde + Hydrogen Ion + NADH; enzyme: Enoyl-CoA hydratase, mitochondrial (ECHS1), 3-hydroxyisobutyrate dehydrogenase, mitochondrial (HIBADH); EC 1.1.1.31; in Mitochondrion
27. Isobutyryl-CoA + electron-transfer flavoprotein <=> Reduced electron-transfer flavoprotein + Methacrylyl-CoA; enzyme: Medium-chain specific acyl-CoA dehydrogenase, mitochondrial (ACADM); EC 1.3.8.7; in Mitochondrion
28. Dihydrolipoamide [Mitochondrion] + NAD [Mitochondrion] => Lipoamide [Mitochondrion] + NADH [Mitochondrial Matrix] + Hydrogen Ion [Mitochondrion]; enzyme: Dihydrolipoyl dehydrogenase E3 (DLD) in Mitochondrial Matrix; EC 1.8.1.4
29. Lipoamide => S-(2-Methylpropionyl)-dihydrolipoamide-E; enzyme: 2-oxoisovalerate dehydrogenase subunit beta, mitochondrial (BCKDHB), 2-oxoisovalerate dehydrogenase subunit alpha, mitochondrial (BCKDHA); EC 1.2.4.4; in Mitochondrial Matrix
30. Lipoamide + 2-Methyl-1-hydroxypropyl-ThPP => Thiamine pyrophosphate + S-(2-Methylbutanoyl)-dihydrolipoamide; enzyme: 2-oxoisovalerate dehydrogenase subunit beta, mitochondrial (BCKDHB), 2-oxoisovalerate dehydrogenase subunit alpha, mitochondrial (BCKDHA); EC 1.2.4.4; in Cytosol
31. Coenzyme A + S-(2-Methylbutanoyl)-dihydrolipoamide => 2-Methylbutyryl-CoA + Dihydrolipoamide; enzyme: Lipoamide acyltransferase component of branched-chain alpha-keto acid dehydrogenase complex, mitochondrial (DBT); EC 2.3.1.168; in Mitochondrion
32. 2-Methylbutyryl-CoA + electron-transfer flavoprotein => Tiglyl-CoA + Reduced electron-transfer flavoprotein; enzyme: Short/branched chain specific acyl-CoA dehydrogenase, mitochondrial (ACADSB), Short-chain specific acyl-CoA dehydrogenase, mitochondrial (ACADS); EC 1.3.8.1; in Mitochondrion
33. Water + Tiglyl-CoA => 2-Methyl-3-hydroxybutyryl-CoA; enzyme: Enoyl-CoA hydratase, mitochondrial (ECHS1); EC 4.2.1.17; in Mitochondrion
34. NAD + 2-Methyl-3-hydroxybutyryl-CoA <=> 2-Methylacetoacetyl-CoA + NADH; enzyme: 3-hydroxyacyl-CoA dehydrogenase type-2 (HSD17B10); in Mitochondrion
35. Coenzyme A + 2-Methylacetoacetyl-CoA => Propionyl-CoA + Acetyl-CoA; enzyme: 3-ketoacyl-CoA thiolase, mitochondrial (ACAA2); EC 2.3.1.16; in Mitochondrion
36. 2-Methylbutyryl-CoA + electron-transfer flavoprotein <=> Tiglyl-CoA + Reduced electron-transfer flavoprotein; enzyme: Medium-chain specific acyl-CoA dehydrogenase, mitochondrial (ACADM); EC 1.3.8.7; in Mitochondrion
37. α-Ketoisovaleric acid + Thiamine pyrophosphate => Carbon dioxide + 2-Methyl-1-hydroxypropyl-ThPP; enzyme: 2-oxoisovalerate dehydrogenase (BCKDHA, BCKDHB); EC 1.2.4.4; in Cytosol
38. Ketoleucine + Thiamine pyrophosphate => Carbon dioxide + 3-Methyl-1-hydroxybutyl-ThPP; enzyme: 2-oxoisovalerate dehydrogenase (BCKDHB, BCKDHA); EC 1.2.4.4; in Mitochondrion
39. 3-Methyl-1-hydroxybutyl-ThPP + 2-Methyl-1-hydroxypropyl-ThPP => Thiamine pyrophosphate; enzyme: 2-oxoisovalerate dehydrogenase subunit alpha, mitochondrial (BCKDHA), 2-oxoisovalerate dehydrogenase subunit beta, mitochondrial (BCKDHB); EC 1.2.4.4; in Mitochondrial Matrix
40. 3-Methyl-1-hydroxybutyl-ThPP + Lipoamide => S-(3-Methylbutanoyl)-dihydrolipoamide-E; enzyme: 2-oxoisovalerate dehydrogenase subunit alpha, mitochondrial (BCKDHA), 2-oxoisovalerate dehydrogenase subunit beta, mitochondrial (BCKDHB); EC 1.2.4.4; in Mitochondrial Matrix
41. S-(3-Methylbutanoyl)-dihydrolipoamide-E + Coenzyme A => Isovaleryl-CoA + Dihydrolipoamide; enzyme: Lipoamide acyltransferase component of branched-chain alpha-keto acid dehydrogenase complex, mitochondrial (DBT); EC 2.3.1.168; in Mitochondrion
42. electron-transfer flavoprotein + Isovaleryl-CoA => Reduced electron-transfer flavoprotein + 3-Methylcrotonyl-CoA; enzyme: Isovaleryl-CoA dehydrogenase, mitochondrial (IVD); EC 1.3.8.4; in Mitochondrion
43. electron-transfer flavoprotein + Isovaleryl-CoA <=> Reduced electron-transfer flavoprotein + 3-Methylcrotonyl-CoA; enzyme: Medium-chain specific acyl-CoA dehydrogenase, mitochondrial (ACADM); EC 1.3.8.7; in Mitochondrion

Linked pathways
Pyrimidine Metabolism (SMP0000046) via (S)-beta-Aminoisobutyric acid; Citric Acid Cycle (SMP0000057) via Acetyl-CoA, Succinyl-CoA; Propanoate Metabolism (SMP0000016) via Propionyl-CoA

Proteins
3-hydroxyisobutyrate dehydrogenase, mitochondrial (HIBADH, P31937); Enoyl-CoA hydratase, mitochondrial (ECHS1, P30084); Isovaleryl-CoA dehydrogenase, mitochondrial (IVD, P26440); Medium-chain specific acyl-CoA dehydrogenase, mitochondrial (ACADM, P11310); Short-chain specific acyl-CoA dehydrogenase, mitochondrial (ACADS, P16219); Aldehyde oxidase (AOX1, Q06278); 3-hydroxyacyl-CoA dehydrogenase type-2 (HSD17B10, Q99714); Short/branched chain specific acyl-CoA dehydrogenase, mitochondrial (ACADSB, P45954); Methylmalonate-semialdehyde dehydrogenase [acylating], mitochondrial (ALDH6A1, Q02252); Dihydrolipoyl dehydrogenase, mitochondrial (DLD, P09622); Aldehyde dehydrogenase, mitochondrial (ALDH2, P05091); Hydroxymethylglutaryl-CoA lyase, mitochondrial (HMGCL, P35914); Branched-chain-amino-acid aminotransferase, cytosolic (BCAT1, P54687); 2-oxoisovalerate dehydrogenase subunit alpha, mitochondrial (BCKDHA, P12694); 2-oxoisovalerate dehydrogenase subunit beta, mitochondrial (BCKDHB, P21953); 3-ketoacyl-CoA thiolase, mitochondrial (ACAA2, P42765); Hydroxymethylglutaryl-CoA synthase, mitochondrial (HMGCS2, P54868); Acetyl-CoA acetyltransferase, mitochondrial (ACAT1, P24752); Methylcrotonoyl-CoA carboxylase subunit alpha, mitochondrial (MCCC1, Q96RQ3); Methylcrotonoyl-CoA carboxylase beta chain, mitochondrial (MCCC2, Q9HCC0); 4-aminobutyrate aminotransferase, mitochondrial (ABAT, P80404); Propionyl-CoA carboxylase alpha chain, mitochondrial (PCCA, P05165); Propionyl-CoA carboxylase beta chain, mitochondrial (PCCB, P05166); Succinyl-CoA:3-ketoacid coenzyme A transferase 1, mitochondrial (OXCT1, P55809); 3-hydroxyisobutyryl-CoA hydrolase, mitochondrial (HIBCH, Q6NVY1); Isobutyryl-CoA dehydrogenase, mitochondrial (ACAD8, Q9UKU7); Methylglutaconyl-CoA hydratase, mitochondrial (AUH, Q13825); Lipoamide acyltransferase component of branched-chain alpha-keto acid dehydrogenase complex, mitochondrial (DBT, P11182)

Metabolites
(S)-3-Hydroxyisobutyric acid; (S)-3-Hydroxyisobutyryl-CoA; (S)-Methylmalonic acid semialdehyde; (S)-beta-Aminoisobutyric acid; 2-Methyl-1-hydroxypropyl-ThPP; 2-Methyl-3-hydroxybutyryl-CoA; 2-Methylacetoacetyl-CoA; 2-Methylbutyryl-CoA; 3-Hydroxy-3-methylglutaryl-CoA; 3-Hydroxyisovaleryl-CoA; 3-Methyl-1-hydroxybutyl-ThPP; 3-Methyl-2-oxovaleric acid; 3-Methylcrotonyl-CoA; 3-Methylglutaconyl-CoA; Acetoacetic acid; Acetoacetyl-CoA; Acetyl-CoA; Adenosine diphosphate; Adenosine triphosphate; Carbon dioxide; Coenzyme A; Dihydrolipoamide; Hydrogen Ion; Hydrogen carbonate; Hydrogen peroxide; Isobutyryl-CoA; Isovaleryl-CoA; Ketoleucine; L-Glutamic acid; L-Isoleucine; L-Leucine; L-Valine; Lipoamide; Methacrylyl-CoA; Methylmalonic acid; NAD; NADH; Oxoglutaric acid; Oxygen; Phosphate; Propionyl-CoA; R-Methylmalonyl-CoA; Reduced electron-transfer flavoprotein; S-(2-Methylbutanoyl)-dihydrolipoamide; S-(2-Methylpropionyl)-dihydrolipoamide-E; S-(3-Methylbutanoyl)-dihydrolipoamide-E; S-Methylmalonyl-CoA; Succinic acid; Succinyl-CoA; Thiamine pyrophosphate; Tiglyl-CoA; Water; electron-transfer flavoprotein; α-Ketoisovaleric acid

References
PMID 6181239, PMID 1710267, PMID 12434311, PMID 10070612, PMID 21104317, PMID 22326532, PMID 2365818, PMID 8651316, PMID 21844576, PMID 1420356, PMID 14702039, PMID 8406489, PMID 3693355, PMID 3278312